Organism: Leptosphaeria maculans (Blackleg fungus) (Phoma lingam)

Sub-pathway: ergosterol from zymosterol
Step 3 of 5: Delta(7)-sterol 5(6)-desaturase, gene ERG3, UniProt Q8J207, EC 1.14.19.20
  a Delta(7)-sterol + 2 Fe(II)-[cytochrome b5] + O2 + 2 H(+) = a Delta(5),Delta(7)-sterol + 2 Fe(III)-[cytochrome b5] + 2 H2O [RHEA:54320]
  Cofactors: Fe cation
  Location: Endoplasmic reticulum membrane; Multi-pass membrane protein
  Function: Catalyzes the introduction of a C-5 double bond in the B ring of ergosterol. May contribute to the regulation of ergosterol biosynthesis.

Pathway: ergosterol biosynthesis (steroid metabolism) in Leptosphaeria maculans (Blackleg fungus) (Phoma lingam).
